Fmr1 (MGI:MGI:95564)
GO-CAM causal activity model. Organism: Mus musculus.

Annotated activities:
- Fmr1 has RNA binding; input Abitram [direct assay: PMID 24349419]
- Fmr1 has microtubule binding [direct assay: PMID 17881655]
- Fmr1 acts causally upstream of or within dendritic spine development [genetic interaction: PMID 23509247]
- Fmr1 acts causally upstream of or within central nervous system development [mutant phenotype: PMID 12700164]
- Fmr1 has protein binding; input Kif3c; occurs in brain [physical interaction: PMID 17881655]
Other statements:
- Fmr1 (located in cell body (part of cerebellum Purkinje cell layer)) [sequence orthology: PMID 17881655]
- Fmr1 (located in cytoplasmic stress granule (part of cerebral cortex; part of CNS neuron (sensu Vertebrata))) [direct assay: PMID 21933836]
- Fmr1 (located in dendrite) [direct assay: PMID 22022532]
- Fmr1 (located in microtubule cytoskeleton) [sequence orthology: PMID 17881655]
- Fmr1 (located in neuronal ribonucleoprotein granule (part of CNS neuron (sensu Vertebrata); part of cerebral cortex)) [direct assay: PMID 21933836]
- Fmr1 (located in neuronal ribonucleoprotein granule (part of hippocampal neuron)) [sequence orthology: PMID 17881655]
- Fmr1 (located in nucleus) [direct assay: PMID 12700164]